MNXR171735: reaction in the MetaNetX namespace

Reaction: L-lysyl-[protein] + (S)-lactoyl-CoA = N(6)-[(S)-lactoyl]-L-lysyl-[protein] + CoA
Not balanced or not checked.
Compounds:
- L-lysyl-[protein] (MNXM1091310; rheaG:9752)
- (S)-lactoyl-CoA (MNXM726795; chebi:231528), C24H36N7O18P3S, charge -4, SMILES C[C@H](O)C(=O)SCCNC(=O)CCNC(=O)[C@H](O)C(C)(C)COP(=O)([O-])OP(=O)([O-])OC[C@H]1O[C@@H](N2C=NC3=C2N=CN=C3N)[C@H](O)[C@@H]1OP(=O)([O-])[O-]
- N(6)-[(S)-lactoyl]-L-lysyl-[protein] (MNXM1563459; rheaG:19466)
- CoA (MNXM727276; chebi:57287), C21H32N7O16P3S, charge -4, SMILES CC(C)(COP(=O)([O-])OP(=O)([O-])OC[C@H]1O[C@@H](N2C=NC3=C2N=CN=C3N)[C@H](O)[C@@H]1OP(=O)([O-])[O-])[C@@H](O)C(=O)NCCC(=O)NCCS

The same reaction in each source database:
- Rhea 61996: (S)-lactoyl-CoA + L-lysyl-[protein] = N(6)-[(S)-lactoyl]-L-lysyl-[protein] + CoA + H(+)
